Mrpl1 (MGI:MGI:2137202)
Organism: Mus musculus
Type: Gene Ontology causal activity model

Annotated activities:
- Mrpl1 acts causally upstream of or within translation [sequence orthology: GO_REF:0000008]
- Mrpl1 has structural constituent of ribosome [sequence orthology: GO_REF:0000008]
Other statements:
- Mrpl1 (located in mitochondrion) [high throughput direct assay: PMID 18614015]
- Mrpl1 (part of mitochondrial large ribosomal subunit) [sequence orthology: GO_REF:0000008]